EC 2.1.1.219: tRNA (adenine57-N1/adenine58-N1)-methyltransferase (BRENDA)
Reaction: 2 S-adenosyl-L-methionine +
Synonyms: bi-specific tRNA adenine-N1, A57-A58-methyltransferase, bi-specific tRNA adenine-N1, A57-A58-MTase, PAB0283 protein, PabTrmI, PYRAB04300, TrmI, tRNA (adenine(57)-N(1)/adenine(58)-N(1))-methyltransferase, tRNA (m1A) methyltransferase, tRNA m1A57/58 methyltransferase, tRNA(m1A57/58)-methyltransferase

Roovers, M.; Wouters, J.; Bujnicki, J.M.; Tricot, C.; Stalon, V.; Grosjean, H.; Droogmans, L. A primordial RNA modification enzyme: the case of tRNA (m1A) methyltransferase (2004), Nucleic Acids Res., 32, 465-476.
Organisms: Pyrococcus abyssi, Pyrococcus abyssi GE5 / CNCM I-1302 / DSM 25543
Protein: trmI (Q9V1J7) (GE5 / CNCM I-1302 / DSM 25543 Q9V1J7) [Pyrococcus abyssi]
Natural substrates and products: 2 S-adenosyl-L-methionine + adenine57/adenine58 in tRNA -> 2 S-adenosyl-L-homocysteine + N1-methyladenine57/N1-methyladenine58 in tRNA [Pyrococcus abyssi, Pyrococcus abyssi GE5 / CNCM I-1302 / DSM 25543]
Substrates and products: 2 S-adenosyl-L-methionine + adenine57/adenine58 in tRNA -> 2 S-adenosyl-L-homocysteine + N1-methyladenine57/N1-methyladenine58 in tRNA [Pyrococcus abyssi, Pyrococcus abyssi GE5 / CNCM I-1302 / DSM 25543]; 2 S-adenosyl-L-methionine + adenine57/adenine58 in tRNAAsp -> 2 S-adenosyl-L-homocysteine + N1-methyladenine57/N1-methyladenine58 in tRNAAsp [Pyrococcus abyssi, Pyrococcus abyssi GE5 / CNCM I-1302 / DSM 25543]
Variants: C196S/C233S mutant enzyme C196S/C233S is inactivated at 85°C after 20 min, wild-type enzyme is stable for more than 1 h [Pyrococcus abyssi]
Subunits: homotetramer 4 * 30000, SDS-PAGE under reducing conditions [Pyrococcus abyssi]
Molecular weight: 30000 4 * 30000, SDS-PAGE under reducing conditions [Pyrococcus abyssi]
Crystal structure: concentrated by ultrafiltration, crystallisation at 20°C by the sitting-drop vapour diffusion method [Pyrococcus abyssi]
Cloning: expression in Escherichia coli [Pyrococcus abyssi]
Names used: TrmI [Pyrococcus abyssi]; tRNA (m1A) methyltransferase [Pyrococcus abyssi]
Temperature Stability [°C]: the stabilisation of Pyrococcus abyssi TrmI at extreme temperatures involves intersubunit disulfide bridges formed between Cys196 and Cys233 that reinforce the tetrameric oligomerisation Pyrococcus abyssi [Pyrococcus abyssi]; 80 1 h, wild-type enzyme and mutant enzyme C196S/C233S are stable [Pyrococcus abyssi]; 85 mutant enzyme C196S/C233S is inactivated after 20 min, wild-type enzyme is stable for more than 1 h [Pyrococcus abyssi]

Guelorget, A.; Roovers, M.; Guérineau, V.; Barbey, C.; Li, X.; Golinelli-Pimpaneau, B. Insights into the hyperthermostability and unusual region-specificity of archaeal Pyrococcus abyssi tRNA m1A57/58 methyltransferase (2010), Nucleic Acids Res., 38, 6206-6218.
Organisms: Pyrococcus abyssi
Protein: trmI (Q9V1J7)
Substrates and products: 2 S-adenosyl-L-methionine + adenine57/adenine58 in tRNAAsp -> 2 S-adenosyl-L-homocysteine + N1-methyladenine57/N1-methyladenine58 in tRNAAsp (the presence of adenine at position 59 in Pyrococcus abyssi tRNA(Asp) is important for the multi-site specificity of the archaeal enzyme at both positions 57 and 58 in tRNAAsp. His78 near the active site is important for efficient catalysis)
Crystal structure: crystal structure TrmI in complex with SAH is determined in two different space groups at 2.6 and 2.05 A resolution, and in complex with S-adenosyl-L-methionine (SAM) at 1.6 A resolution
Names used: TrmI; tRNA m1A57/58 methyltransferase

Hamdane, D.; Guelorget, A.; Guérineau, V.; Golinelli-Pimpaneau, B. Dynamics of RNA modification by a multi-site-specific tRNA methyltransferase (2015), Nucleic Acids Res., 42, 11697-11706.
Organisms: Pyrococcus abyssi, Pyrococcus abyssi GE5 / CNCM I-1302 / DSM 25543
Protein: trmI (Q9V1J7) (trmI (Q9V1J7): gene PAB0283 or trmI) [Pyrococcus abyssi]; trmI (Q9V1J7) [Pyrococcus abyssi GE5 / CNCM I-1302 / DSM 25543]
Natural substrates and products: 2 S-adenosyl-L-methionine + adenine57/adenine58 in tRNA -> 2 S-adenosyl-L-homocysteine + N1-methyladenine57/N1-methyladenine58 in tRNA (the solvent accessibility of the S-adenosyl-L-methionine pocket is not affected by the tRNA, thereby enabling S-adenosyl-L-homocysteine to be replaced by S-adenosyl-L-methionine without prior release of monomethylated tRNA) [Pyrococcus abyssi, Pyrococcus abyssi GE5 / CNCM I-1302 / DSM 25543]; in most organisms, the widely conserved 1-methyladenosine58 (m1A58) tRNA modification is catalyzed by S-adenosyl-L-methionine-dependent site-specific enzyme TrmI. In archaea, TrmI also methylates the adjacent adenine 57, m1A57 being an obligatory intermediate of 1-methyl-inosine57 formation, multi-site specificity mechanism, overview [Pyrococcus abyssi, Pyrococcus abyssi GE5 / CNCM I-1302 / DSM 25543]
Substrates and products: 2 S-adenosyl-L-methionine + adenine57/adenine58 in tRNAArg -> 2 S-adenosyl-L-homocysteine + adenine57/N1-methyladenine58 in tRNAArg (modified mini-tRNAAsp substrate, PabTrmI recognizes and methylates only A58 in mini-tRNAArgTCT containing the G57A58A59U60 sequence) [Pyrococcus abyssi]; 2 S-adenosyl-L-methionine + adenine57/adenine58 in tRNAAsp -> 2 S-adenosyl-L-homocysteine + N1-methyladenine57/N1-methyladenine58 in tRNAAsp (modified mini-tRNAAsp substrate, PabTrmI recognizes and methylates both A57 and A58 in mini-tRNAAsp containing the A57A58A59U60 sequence) [Pyrococcus abyssi, Pyrococcus abyssi GE5 / CNCM I-1302 / DSM 25543]; methylation occurs at position 58 when position 57 contains a methylated adenine, an adenine derivative or guanine, whereas the methylation at position 57 strictly requires adenine 58 to proceed efficiently. This supports our previous conclusion that A57 is methylated before A58 in tRNAs containing the A57A58A59 sequence [Pyrococcus abyssi, Pyrococcus abyssi GE5 / CNCM I-1302 / DSM 25543]; construction of three oligoribonucleotide substrates of Pyrococcus abyssi TrmI containing a fluorescent 2-aminopurine at the two target positions 57 and 58, analysis of RNA binding kinetics and methylation reactions by stopped-flow and mass spectrometry, overview. PabTrmI does not modify 2-aminopurine but methylates the adjacent target adenine. 2-Aminopurine seriously impairs the methylation of A57 but not A58, confirming that PabTrmI methylates efficiently the first adenine of the A57A58A59 sequence [Pyrococcus abyssi, Pyrococcus abyssi GE5 / CNCM I-1302 / DSM 25543]
Cofactors: S-adenosyl-L-methionine (dynamics of RNA binding by PabTrmI in the presence and absence of S-adenosyl-L-methionine) [Pyrococcus abyssi]
Metals and ions: Mg2+ (required) [Pyrococcus abyssi]
KM: steady-state fluorescent assay and stopped-flow kinetics with 2-aminopurine-modifed tRNA substrates, , overview [Pyrococcus abyssi]
Function: PabTrmI methylates efficiently the first adenine of the A57A58A59 sequence. m1A58 formation triggers RNA release. A model of the protein-tRNA complex shows both target adenines in proximity of S-adenosyl-L-methionine and emphasizes no major tRNA conformational change except base flipping during the reaction. The solvent accessibility of the S-adenosyl-L-methionine pocket is not affected by the tRNA, thereby enabling S-adenosyl-L-homocysteine to be replaced by S-adenosyl-L-methionine without prior release of monomethylated tRNA. Dynamics of RNA binding by PabTrmI in the presence and absence of S-adenosyl-L-methionine, structural model of PabTrmI in complex with tRNA, overview [Pyrococcus abyssi]
pH optimum: 8 (assay at) [Pyrococcus abyssi]
Temperature optimum: 37 °C (assay at) [Pyrococcus abyssi]
Cloning: recombinant expression of C-terminally His6-tagged enzyme [Pyrococcus abyssi]
Purification: recombinant C-terminally His6-tagged enzyme by nickel affiniyt chromatography and gel filtration [Pyrococcus abyssi]
Names used: bi-specific tRNA adenine-N1, A57-A58-methyltransferase [Pyrococcus abyssi]; bi-specific tRNA adenine-N1, A57-A58-MTase [Pyrococcus abyssi]; PAB0283 protein [Pyrococcus abyssi]; PabTrmI [Pyrococcus abyssi]; PYRAB04300 (locus name) [Pyrococcus abyssi]; tRNA (adenine(57)-N(1)/adenine(58)-N(1))-methyltransferase [Pyrococcus abyssi]; tRNA(m1A57/58)-methyltransferase [Pyrococcus abyssi]